A compound

[Properties]
  Formula: C79H131N31O24S4
  Exact mass: 2025.8866
  Mol weight: 2027.35
  Sequence: Cys Asn Cys Lys Ala Pro Glu Thr Ala Leu Cys Ala Arg Arg Cys Gln Gln His-NH2 (Disulfide bridge: 1-11; 3-15)
  Type: Peptide
  Organism: Apis mellifera [AME:406135]

[Classification]
  Natural toxins > Venoms > Bee venoms > Peptides

This compound is Apamine.
KEGG compound C20048
Also called: Apamin

[Cross-references]
  CAS: 24345-16-2
  PubChem: 135626514
